The Two TMS Maurer's Cleft Protein (MC-2TM) Family (TC 9.B.187)
============================================================

Transporter Classification Database family. Class 9: Incompletely Characterized Transport Systems; subclass 9.B: Putative transport proteins. 3 transport systems.

9.B.187.1.1  The Mauer's cleft protein of 229 aas (Tsarukyanova et al. 2009).
Protein: PF3D7_0222100 (O96287) - Pfmc-2TM Maurer's cleft two transmembrane protein - Plasmodium falciparum (isolate 3D7) - 3 TMS

9.B.187.1.2  The Plasmodium exported protein of 295 aas and 2 - 3 TMSs, with at least one TMS at the N-termnus and one at the SC-terminus.
Example: Exported protein of Plasmodium ovale curtisi
Protein: SBS91833.1 - Plasmodium exported protein, unknown function - Plasmodium ovale curtisi - 3 TMS

9.B.187.1.3  MC-2TM Maurer's cleft two transmembrane protein, putative, of 292 aas with 2 C-terminal TMSs.
Example: Maurer's cleft protein of Plasmodium sp. gorilla clade G3
Protein: SOV74949.1 - Length: - Plasmodium blacklocki (nom. inval.)